Amikacin
organism not stated, Comparative Toxicogenomics Database, MeSH D000583

Amikacin affects the splicing of mRNA:
- SMN2 (PMID 21819082)
